RHEA:13125: glutathione--CoA-glutathione transhydrogenase

Enzyme classification: EC 1.8.4.3, glutathione--CoA-glutathione transhydrogenase
Equation: glutathione disulfide + CoA = CoA-glutathione + glutathione
Left side:
- glutathione disulfide [glutathione disulfide(2−)]: CHEBI:58297; formula C20H30N6O12S2, charge -2; SMILES [NH3+][C@@H](CCC(=O)N[C@@H](CSSC[C@H](NC(=O)CC[C@H]([NH3+])C(=O)[O-])C(=O)NCC(=O)[O-])C(=O)NCC(=O)[O-])C(=O)[O-]
- CoA [coenzyme A(4−)]: CHEBI:57287; formula C21H32N7O16P3S, charge -4; SMILES CC(C)(COP(=O)([O-])OP(=O)([O-])OC[C@H]1O[C@@H](n2cnc3c(N)ncnc32)[C@H](O)[C@@H]1OP(=O)([O-])[O-])[C@@H](O)C(=O)NCCC(=O)NCCS
Right side:
- CoA-glutathione [CoA-glutathione(5−)]: CHEBI:60023; formula C31H46N10O22P3S2, charge -5; SMILES CC(C)(COP(=O)([O-])OP(=O)([O-])OC[C@H]1O[C@@H](n2cnc3c(N)ncnc32)[C@H](O)[C@@H]1OP(=O)([O-])[O-])[C@@H](O)C(=O)NCCC(=O)NCCSSC[C@H](NC(=O)CC[C@H]([NH3+])C(=O)[O-])C(=O)NCC(=O)[O-]
- glutathione [glutathionate(1−)]: CHEBI:57925; formula C10H16N3O6S, charge -1; SMILES [NH3+][C@@H](CCC(=O)N[C@@H](CS)C(=O)NCC(=O)[O-])C(=O)[O-]
Reaction SMILES (left to right): [NH3+][C@@H](CCC(=O)N[C@@H](CSSC[C@H](NC(=O)CC[C@H]([NH3+])C(=O)[O-])C(=O)NCC(=O)[O-])C(=O)NCC(=O)[O-])C(=O)[O-].CC(C)(COP(=O)([O-])OP(=O)([O-])OC[C@H]1O[C@@H](N2C=NC3=C2N=CN=C3N)[C@H](O)[C@@H]1OP(=O)([O-])[O-])[C@@H](O)C(=O)NCCC(=O)NCCS>>CC(C)(COP(=O)([O-])OP(=O)([O-])OC[C@H]1O[C@@H](N2C=NC3=C2N=CN=C3N)[C@H](O)[C@@H]1OP(=O)([O-])[O-])[C@@H](O)C(=O)NCCC(=O)NCCSSC[C@H](NC(=O)CC[C@H]([NH3+])C(=O)[O-])C(=O)NCC(=O)[O-].[NH3+][C@@H](CCC(=O)N[C@@H](CS)C(=O)NCC(=O)[O-])C(=O)[O-]
Status: approved, chemically balanced.
Gene Ontology function: GO:0047140 glutathione-CoA-glutathione transhydrogenase activity
Cross-references: MetaCyc 1.8.4.3-RXN; KEGG R01111

Literature: PMID:5924646
